SPD-304
Mus musculus, Comparative Toxicogenomics Database, MeSH C527814

Interactions in context:
- SPD-304 inhibits the reaction [Arsenic results in decreased phosphorylation of AKT1 protein] (PMID 39098089)
- SPD-304 inhibits the reaction [Arsenic inhibits the reaction [INS1 protein affects the localization of SLC2A4 protein]] (PMID 39098089)
- SPD-304 inhibits the reaction [Arsenic results in increased phosphorylation of IRS1 protein] (PMID 39098089)
- SPD-304 inhibits the reaction [Arsenic results in increased expression of and results in increased phosphorylation of MAPK8 protein] (PMID 39098089)
- SPD-304 inhibits the reaction [Arsenic results in increased expression of and results in increased phosphorylation of MAPK9 protein] (PMID 39098089)
